# CLK4-associating serine/arginine rich protein
KEGG ortholog K13168
Symbol: CLASRP, SFRS16

## Functional classification
- KEGG Orthology (KO) > Brite Hierarchies > Protein families: genetic information processing > Spliceosome
- Spliceosome > Other splicing related proteins > Spliceosome associated proteins (SAPs) > SR proteins

## Genes in model organisms
- Homo sapiens (human): CLASRP
- Mus musculus (house mouse): Clasrp
- Drosophila melanogaster (fruit fly): CG6695
- Caenorhabditis elegans (nematode): F28C1.1
- Arabidopsis thaliana (thale cress): AT4G36980
- Rattus norvegicus (rat): Clasrp
- Danio rerio (zebrafish): clasrp
- Oryza sativa japonica (Japanese rice): 9268882

## References
- de Graaf K et al. Characterization of cyclin L2, a novel cyclin with an arginine/serine-rich domain: phosphorylation by DYRK1A and colocalization with splicing factors. J Biol Chem 279:4612-24 (2004) doi:10.1074/jbc.M310794200
